Transketolase (gene TKT, UniProt Q6B855, BMDBP00609)

Organism: Bos taurus
Type: enzyme
EC: 2.2.1.1
General function: Energy production and conversion
Specific function: Catalyzes the transfer of a two-carbon ketol group from a ketose donor to an aldose acceptor, via a covalent intermediate with the cofactor thiamine pyrophosphate.

Pathways:
Pentose Phosphate Pathway (SMP0087246); Warburg Effect (SMP0087270)

Associated metabolites:
Xylulose 5-phosphate; D-Sedoheptulose 7-phosphate; Thiamine pyrophosphate; D-Ribose 5-phosphate